11-fluoro-7-(14,14,15,15-pentafluoro-6-methyl-10-thia-6-azapentadecyl)estra-1,3-5(10)-triene-3,17-diol
Mus musculus, Comparative Toxicogenomics Database, MeSH C541120

Effects on cell and tissue processes:
- 11-fluoro-7-(14,14,15,15-pentafluoro-6-methyl-10-thia-6-azapentadecyl)estra-1,3-5(10)-triene-3,17-diol inhibits the reaction [Albuterol affects myotube differentiation], in Muscle Cells, Cell Line (PMID 36822333)
- 11-fluoro-7-(14,14,15,15-pentafluoro-6-methyl-10-thia-6-azapentadecyl)estra-1,3-5(10)-triene-3,17-diol inhibits the reaction [Estradiol affects myotube differentiation], in Muscle Cells, Cell Line (PMID 36822333)
- 11-fluoro-7-(14,14,15,15-pentafluoro-6-methyl-10-thia-6-azapentadecyl)estra-1,3-5(10)-triene-3,17-diol inhibits the reaction [Formoterol Fumarate affects myotube differentiation], in Muscle Cells, Cell Line (PMID 36822333)
